Increased, proliferation of mesenchymal cells leads to Increased, Firbrosarcoma
Key event relationship 1076, AOP-Wiki
Upstream event: Increased, proliferation of mesenchymal cells
Downstream event: Increased, Firbrosarcoma

Part of:
- PPARgamma activation leading to sarcomas in rats, mice, and hamsters (AOP 163)